# Estrane derivatives

SwissLipids class SLM:000501255.
Parent class: Steroids and derivatives
ChEBI: CHEBI:131635
Subclasses: Estrane sterols
Lipid structures in the class: 1